# SRF
Organism: Homo sapiens

Complexes listed under this subunit:
1. SRF x2 [PDB; PDB:1srs]
2. NKX3-1/SRF: SRF, NKX3-1 [SIGNOR]
3. SRF x4, ELK4 x2 [PDB; PDB:1k6o, PDB:1hbx]
4. ARGR complex: SRF, IPMK, IP6K1 [Compleat; PMID 10632874]
5. Foxo4-Srf-Myocd complex: SRF, FOXO4, MYOCD [Compleat; PMID 16054032]
6. ELK1-SRF-ELK4 complex: SRF, ELK1, ELK4 [CORUM, Compleat; PMID 7540136]
7. ELK1-SRF-ELK3 complex: SRF, ELK1, ELK3 [CORUM, Compleat; PMID 7540136]
8. Ternary complex (GATA4, SRF, MYOCD): SRF, GATA4, MYOCD [CORUM, Compleat; PMID 15367672]